# Spondyloenchondrodysplasia with immune dysregulation (SPENCDI)
KEGG disease H01576
Also called: Spondyloenchondrodysplasia (SPENCD)
Category: Congenital malformation

Spondyloenchondrodysplasia with immune dysregulation (SPENCDI) is an autosomal recessive skeletal dysplasia, characterised by radiolucent metaphyseal and vertebral lesions. Patients may exhibit varying degrees of neurological impairment including spasticity, developmental delay, and basal ganglia calcification. In addition, signs of autoimmune disease resembling systemic lupus erythematosus (SLE) are commonly observed. Furthermore, patients may also suffer from recurrent infections. SPENCD is caused by biallelic mutations in ACP5, encoding tartrate-resistant acid phosphatase (TRAP). Affected individuals displayed an absence of TRAP serum expression and, in keeping with autoimmune manifestations, increased levels of serum interferon-alpha (IFNalpha) and an upregulation of interferon-stimulated genes (ISGs).

Genes
  ACP5 (acid phosphatase 5, tartrate resistant)

Classification
  Human diseases in ICD-11 classification > 20 Developmental anomalies > Multiple developmental anomalies or syndromes > LD24  Syndromes with skeletal anomalies as a major feature

Cross-references
  ICD-11: LD24.3
  MeSH: C564307
  OMIM: 607944

References
  Briggs TA et al. Spondyloenchondrodysplasia Due to Mutations in ACP5: A Comprehensive Survey. J Clin Immunol 36:220-34 (2016) doi:10.1007/s10875-016-0252-y
  Lausch E et al. Genetic deficiency of tartrate-resistant acid phosphatase associated with skeletal dysplasia, cerebral calcifications and autoimmunity. Nat Genet 43:132-7 (2011) doi:10.1038/ng.749
  Girschick H et al. Severe immune dysregulation with neurological impairment and minor bone changes in a child with spondyloenchondrodysplasia due to two novel mutations in the ACP5 gene. Pediatr Rheumatol Online J 13:37 (2015) doi:10.1186/s12969-015-0035-7
